3,7,11,15-tetramethyl-2,4,6,10,14-hexadecapentaenoic acid
Homo sapiens, Comparative Toxicogenomics Database, MeSH C034534

3,7,11,15-tetramethyl-2,4,6,10,14-hexadecapentaenoic acid results in increased expression of mRNA:
- CDKN1A, RARB (PMID 15475462)

3,7,11,15-tetramethyl-2,4,6,10,14-hexadecapentaenoic acid results in increased expression of protein:
- CDKN1A, RARB (PMID 15475462)

3,7,11,15-tetramethyl-2,4,6,10,14-hexadecapentaenoic acid results in decreased expression of mRNA:
- CCND1 (PMID 15475462)

3,7,11,15-tetramethyl-2,4,6,10,14-hexadecapentaenoic acid results in decreased expression of protein:
- CCND1 (PMID 15475462)

3,7,11,15-tetramethyl-2,4,6,10,14-hexadecapentaenoic acid results in decreased phosphorylation of protein:
- RB1 (PMID 15475462)

Interactions in context:
- (5-fluoro-2-methyl-1-(4-pyridyl)methylene-3-(N-benzyl)-indene)-acetamide hydrochloride promotes the reaction [3,7,11,15-tetramethyl-2,4,6,10,14-hexadecapentaenoic acid results in decreased expression of CCND1 mRNA] (PMID 15475462)
- (5-fluoro-2-methyl-1-(4-pyridyl)methylene-3-(N-benzyl)-indene)-acetamide hydrochloride promotes the reaction [3,7,11,15-tetramethyl-2,4,6,10,14-hexadecapentaenoic acid results in decreased expression of CCND1 protein] (PMID 15475462)
- (5-fluoro-2-methyl-1-(4-pyridyl)methylene-3-(N-benzyl)-indene)-acetamide hydrochloride promotes the reaction [3,7,11,15-tetramethyl-2,4,6,10,14-hexadecapentaenoic acid results in increased expression of CDKN1A mRNA] (PMID 15475462)
- (5-fluoro-2-methyl-1-(4-pyridyl)methylene-3-(N-benzyl)-indene)-acetamide hydrochloride promotes the reaction [3,7,11,15-tetramethyl-2,4,6,10,14-hexadecapentaenoic acid results in increased expression of CDKN1A protein] (PMID 15475462)
- (5-fluoro-2-methyl-1-(4-pyridyl)methylene-3-(N-benzyl)-indene)-acetamide hydrochloride promotes the reaction [3,7,11,15-tetramethyl-2,4,6,10,14-hexadecapentaenoic acid results in increased expression of RARB mRNA] (PMID 15475462)
- (5-fluoro-2-methyl-1-(4-pyridyl)methylene-3-(N-benzyl)-indene)-acetamide hydrochloride promotes the reaction [3,7,11,15-tetramethyl-2,4,6,10,14-hexadecapentaenoic acid results in increased expression of RARB protein] (PMID 15475462)
- (5-fluoro-2-methyl-1-(4-pyridyl)methylene-3-(N-benzyl)-indene)-acetamide hydrochloride promotes the reaction [3,7,11,15-tetramethyl-2,4,6,10,14-hexadecapentaenoic acid results in decreased phosphorylation of RB1 protein] (PMID 15475462)
- [Vitamin K 2 co-treated with 3,7,11,15-tetramethyl-2,4,6,10,14-hexadecapentaenoic acid] results in decreased phosphorylation of RXRA protein (PMID 17270033)
- 3,7,11,15-tetramethyl-2,4,6,10,14-hexadecapentaenoic acid promotes the reaction [(5-fluoro-2-methyl-1-(4-pyridyl)methylene-3-(N-benzyl)-indene)-acetamide hydrochloride results in increased expression of TP53 protein] (PMID 15475462)
